fenbuconazole
Mus musculus, Comparative Toxicogenomics Database, MeSH C504383

Fenbuconazole results in increased expression of protein:
- Cyp2b10 (PMID 16542693)

Interactions in context:
- fenbuconazole binds to and results in increased activity of CYP2B10 protein (PMID 16542693)
